# MAGEL2
Type: protein
Organism: Homo sapiens
Identifier: Q9UJ55
Protein name: MAGE-like protein 2

Targets:
- MAGEL2 up-regulates the activity of TRIM27 by binding. PMID 23452853
- MAGEL2 up-regulates the activity of WASHC1 by binding. PMID 23452853